# C1a-C2a:*-*:C2c-C2y; C1b-C1x:C2c+*-*+C1y:C1b-C1x; C1b-C1x:O2b+*-*+C1z:C2b-C1y; C2a-C1x:*-C2y:C2y-C1z; C2b-C1y:*-C1x:C1b+C2c-C1x+C2y; C2c-C2y:C1b+*-*+C1x:C1a+C2b-C2a+C1y; C2y-C1z:*-C1x:C1x+C1y+C2a-C1x+C1y+C1x
KEGG reaction class RC01263 (atom-type changes at the reaction centre, the different atoms and the matched atoms)

Substrate-product pairs:
- ent-Copalyl diphosphate / ent-Kaurene

Reactions:
- ent-Copalyl diphosphate <=> ent-Kaurene + Diphosphate (R05092)
